Target: CHEBI:166824+CHEBI:53000+HLA-DQA1+HLA-DQB1
Organism: Homo sapiens
Identifier: complex of CHEBI:166824_CHEBI:53000_P01909_P01920

Regulation collected from pathway and interaction resources:
LAG3 (Lymphocyte activation gene 3 protein) inhibits CHEBI:166824+CHEBI:53000+HLA-DQA1+HLA-DQB1 [SIGNOR; PMID 35413245]